MNXR146642: UDP N acetylglucosamine 4 epimerase

Reaction: UDP-N-acetyl-alpha-D-galactosamine (MNXM1100890) = UDP-N-acetyl-alpha-D-glucosamine (MNXM1104529)
Mass and charge balanced.
Compounds:
- UDP-N-acetyl-alpha-D-galactosamine (MNXM1100890; chebi:67138), C17H25N3O17P2, charge -2, SMILES CC(=O)N[C@H]1[C@@H](OP(=O)([O-])OP(=O)([O-])OC[C@H]2O[C@@H](N3C=CC(=O)NC3=O)[C@H](O)[C@@H]2O)O[C@H](CO)[C@H](O)[C@@H]1O
- UDP-N-acetyl-alpha-D-glucosamine (MNXM1104529; chebi:57705), C17H25N3O17P2, charge -2, SMILES CC(=O)N[C@H]1[C@@H](OP(=O)([O-])OP(=O)([O-])OC[C@H]2O[C@@H](N3C=CC(=O)NC3=O)[C@H](O)[C@@H]2O)O[C@H](CO)[C@@H](O)[C@@H]1O
EC numbers: 5.1.3.2 (UDP-glucose 4-epimerase); 5.1.3.7 (UDP-N-acetylglucosamine 4-epimerase)

The same reaction in each source database:
- BiGG UAG4E (UDP N acetylglucosamine 4 epimerase): UDP N acetyl D galactosamine C17H25N3O17P2 = UDP-N-acetyl-D-glucosamine
- BiGG UAG4Ei (UDP-N-acetylglucosamine 4-epimerase): UDP-N-acetyl-D-galactosamine = UDP-N-acetyl-D-glucosamine
- KEGG R00418 (UDP-N-acetyl-D-glucosamine 4-epimerase): UDP-N-acetyl-alpha-D-glucosamine <=> UDP-N-acetyl-D-galactosamine
- MetaCyc UDP-N-ACETYLGLUCOSAMINE-4-EPIMERASE-RXN: UDP-N-acetyl-alpha-D-glucosamine <=> UDP-N-acetyl-alpha-D-galactosamine
- Rhea 20517: UDP-N-acetyl-alpha-D-glucosamine = UDP-N-acetyl-alpha-D-galactosamine
- SABIO-RK 873: UDP-N-acetyl-D-glucosamine = UDP-N-acetyl-D-galactosamine
- ModelSEED rxn00295 (UDP-N-acetyl-D-glucosamine 4-epimerase; R00418; UDP acetylglucosamine epimerase; UDP-N-acetylglucosamine 4-epimerase; uridine 5'-diphospho-N-acetylglucosamine-4-epimerase; uridine diphosphate N-acetylglucosamine-4-epimerase; uridine diphosphoacetylglucosamine epimerase): UDP-N-acetylglucosamine = UDP-N-acetyl-D-galactosamine
- ModelSEED rxn44937: UDP-N-acetylglucosamine = UDP-GalNAc
- VMH UAG4E: UDP-N-acetyl-alpha-D-glucosamine(2-) => UDP-N-acetyl-D-galactosamine(2-)
